A glycan

[Properties]
* Mass: 342.3
* Composition: (Fru)1 (Gal)1

This glycan is Lactulose.
KEGG glycan G03573
Also called: (Fru)1 (Gal)1

[Comment]
* Same as: C07064 D00352

[Cross-references]
* CCSD
* :
* 23539
* 47592
* 49332
* GlyTouCan:
* G86266SF
* JCGGDB:
* JCGG-STR024941
